SAH_riboswitch regulon
Mycobacterium smegmatis str. MC2 155, RegPrecise 3

Biological process: Methionine metabolism
Effector: S-adenosylhomocysteine
Regulator family: RF01057
Regulog: SAH_riboswitch - Mycobacteriaceae
Regulator type: RNA regulatory element
Size: 1 genes in 1 operons
Method: comparative genomics reconstruction; positions are relative to the first gene's start codon

Regulated operons:
Operon metH
  Element: CCCGTCGAGAGGCGT... at -94 (score 23.1)
  metH (MSMEG_4185): 5-methyltetrahydrofolate--homocysteine methyltransferase, MetH
